SynGO synapse annotation of Ina
Organism: Rattus norvegicus
Type: Gene Ontology causal activity model
Rationale: Alpha-internexin is found in PSD fractions prepared from the rat forebrain but also cerebral cortex, hippocampus and cerebellum. The protein is present different subcellular compartments but enriched in the PSD fraction. No immunoreactivity was found in the soluble fraction. Moreover, alpha-internexin is also found in the neurofilament enriched fraction together with together with other neurofilament subunits, which suggests its tight association with neurofilaments. Electro microscopy analysis of samples immunostained with the antibody and visualized with diaminobenzidine revealed alpha-internexin immunoreactiviy in dendrites, spines and PSD were strongly immunoreactive. Importantly, these samples were not post stained with uranyl acetate to prevent unspecificity in the electron density labeling. Not all PSDs were immunoreactive. Presynaptic terminals were not labelled. Authors suggest based in the EM data and the high enrichment in the PSD fractions that alpha-internexin is a PSD constituent in vivo that may help in the organization of the PSD and mention, based on unpublished observations, that plectin, a cross-linker of intermediate filaments is present in the PSD fraction. 13/6/2017 Pim - Authors speculate that intermediate filament localization to the PSD might represent a early developmental state in the formation of a postsynaptic specialization.. Experimental description: M&M: Male Wistar rats 4 weeks old were examined immunohistochemically at both the light and electron microscopic levels. Subcellular fractions of the brain were obtained from Wistar rats
Gene products: Ina

Annotated activities:
1. activity of Ina [cell fractionation, electron microscopy, immunodetection assay, qualitative western immunoblotting: PMID 9310396]
   occurs in: postsynaptic intermediate filament cytoskeleton (part of glutamatergic synapse (part of cerebral cortex)) [PMID 9310396]
2. activity of Ina [cell fractionation, electron microscopy, immunodetection assay, qualitative western immunoblotting: PMID 9310396]
   occurs in: postsynaptic intermediate filament cytoskeleton (part of glutamatergic synapse (part of brain)) [PMID 9310396]